flb (ZFIN:ZDB-GENE-070117-2065)
Organism: Danio rerio
Type: Gene Ontology causal activity model

Annotated activities:
- ZDB-GENE-070117-2065 acts causally upstream of or within central nervous system maturation [mutant phenotype: PMID 9007242]
- ZDB-GENE-070117-2065 acts causally upstream of or within ventricular system development [mutant phenotype: PMID 9007242]